# conjugal transfer mating pair stabilization protein TraG
KEGG ortholog K12056
Symbol: traG

Functional classification:
- KEGG Orthology (KO) > Brite Hierarchies > Protein families: signaling and cellular processes > Secretion system
- Secretion system > Type IV secretion system > Conjugal transfer pilus assembly protein

Cross-references:
- TC: 3.A.7.11.1

References:
- Hamilton HL et al. Neisseria gonorrhoeae secretes chromosomal DNA via a novel type IV secretion system. Mol Microbiol 55:1704-21 (2005) doi:10.1111/j.1365-2958.2005.04521.x
